One subsystem of iG2583_1286, a genome-scale metabolic model of Escherichia coli O55:H7 str. CB9615: 115 reactions and 71 genes.

1. Silver transport out via proton antiport
   Silver [cytosol] + H+ [extracellular space] -> Silver [extracellular space] + H+ [cytosol]
   Genes: cusC [G2583_0733] and cusF [G2583_0734] and cusB [G2583_0735] and cusA [G2583_0736]

2. Aerobactin reductase
   2 Aerobactin + FADH2 -> 2 Aerobactin minus Fe3 + FAD + 2 Fe2+ + 2 H+  (cytosol)

3. Aerobactin secretion (to periplasm)
   Aerobactin minus Fe3 [cytosol] + H+ [periplasm] -> Aerobactin minus Fe3 [periplasm] + H+ [cytosol]

4. Iron (Fe+2) transport out via proton antiport (periplasm)
   Fe2+ [cytosol] + H+ [periplasm] -> Fe2+ [periplasm] + H+ [cytosol]
   Genes: fieF [G2583_4719]

5. Iron (II) transport via ABC system (periplasm)
   ATP [cytosol] + Fe2+ [periplasm] + H2O [cytosol] -> ADP [cytosol] + Fe2+ [cytosol] + H+ [cytosol] + Phosphate [cytosol]
   Genes: feoB [G2583_4106]

6. Iron (II) transport in via proton symport (periplasm)
   Fe2+ [periplasm] + H+ [periplasm] -> Fe2+ [cytosol] + H+ [cytosol]
   Genes: mntH [G2583_2925]

7. Iron (+2) transport in via permease (no H+)
   Fe2+ [periplasm] -> Fe2+ [cytosol]
   Genes: zupT [G2583_3766]

8. Ferroxidase, EC 1.16.3.1
   4 Fe2+ + 4 H+ + O2 -> 4 Iron (Fe3+) + 2 H2O  (periplasm)
   Genes: cueO [G2583_0127]

9. Iron (III) transport via ABC system (periplasm to cytoplasm), EC 3.6.3.30
   ATP [cytosol] + Iron (Fe3+) [periplasm] + H2O [cytosol] -> ADP [cytosol] + Iron (Fe3+) [cytosol] + H+ [cytosol] + Phosphate [cytosol]

10. Aerobactin reductase
   2 Aerobactin + Reduced FMN -> 2 Aerobactin minus Fe3 + 2 Fe2+ + FMN + 2 H+  (cytosol)

11. Aerobactin reductase
   2 Aerobactin + Reduced riboflavin -> 2 Aerobactin minus Fe3 + 2 Fe2+ + 2 H+ + Riboflavin  (cytosol)

12. Aerobactin Fe-loading reaction (spontaneous)
   Aerobactin minus Fe3 + Iron (Fe3+) -> Aerobactin  (extracellular space)
   Genes: none (spontaneous)

13. Chloride transport out via proton antiport (2:1) (periplasm)
   2 Chloride [periplasm] + H+ [cytosol] -> 2 Chloride [cytosol] + H+ [periplasm]
   Genes: clcA [G2583_0159] or clcB [G2583_1986]

14. Coprogen(Fe(III)) reductase
   2 Coprogen + FADH2 -> 2 Coprogen unloaded (no Fe(III)) + FAD + 2 Fe2+ + 2 H+  (cytosol)

15. Coprogen unloaded secretion
   Coprogen unloaded (no Fe(III)) [cytosol] + H+ [periplasm] -> Coprogen unloaded (no Fe(III)) [periplasm] + H+ [cytosol]

16. Coprogen unloaded secretion (extracellular)
   Coprogen unloaded (no Fe(III)) [periplasm] + H+ [periplasm] -> Coprogen unloaded (no Fe(III)) [extracellular space] + H+ [cytosol]

17. Coprogen Fe-loading reaction (spontaneaous)
   Coprogen unloaded (no Fe(III)) + Iron (Fe3+) -> Coprogen  (extracellular space)
   Genes: none (spontaneous)

18. Coprogen(Fe(III)) reductase
   2 Coprogen + Reduced FMN -> 2 Coprogen unloaded (no Fe(III)) + 2 Fe2+ + FMN + 2 H+  (cytosol)

19. Coprogen(Fe(III)) reductase
   2 Coprogen + Reduced riboflavin -> 2 Coprogen unloaded (no Fe(III)) + 2 Fe2+ + 2 H+ + Riboflavin  (cytosol)

20. Copper (Cu +1) ABC transporter (periplasm), EC 3.6.3.54
   ATP [cytosol] + Cu+ [cytosol] + H2O [cytosol] -> ADP [cytosol] + Cu+ [periplasm] + H+ [cytosol] + Phosphate [cytosol]
   Genes: copA [G2583_0597]

21. Cuprous Oxidase (Cu+1), EC 1.16.3
   4 Cu+ + 4 H+ + O2 -> 4 Copper + 2 H2O  (periplasm)
   Genes: cueO [G2583_0127]

22. Copper transport in via permease (no H+)
   Copper [periplasm] -> Copper [cytosol]
   Genes: zupT [G2583_3766]

23. Copper (Cu+2) ABC transporter (periplasm), EC 3.6.3.4
   ATP [cytosol] + Copper [cytosol] + H2O [cytosol] -> ADP [cytosol] + Copper [periplasm] + H+ [cytosol] + Phosphate [cytosol]
   Genes: zntA [G2583_4172]

24. Cyanide sulfurtransferase (periplasmic), EC 2.8.1.1
   Hydrogen cyanide + Thiosulfate -> H+ + Sulfite + Thiocyanate  (periplasm)
   Genes: pspE [G2583_1655]

25. Calcium (Ca+2) transport out via proton antiport (periplasm)
   Calcium [cytosol] + H+ [periplasm] -> Calcium [periplasm] + H+ [cytosol]
   Genes: chaA [G2583_1488]

26. Calcium / sodium antiporter (1:1)
   Calcium [cytosol] + Sodium [periplasm] <-> Calcium [periplasm] + Sodium [cytosol]
   Genes: yrbG [G2583_3921]

27. Ferric-dicitrate transport via ABC system (periplasm)
   ATP [cytosol] + Fe(III)hydroxamate [periplasm] + H2O [cytosol] -> ADP [cytosol] + Fe(III)hydroxamate [cytosol] + H+ [cytosol] + Phosphate [cytosol]
   Genes: fhuB [G2583_0157] and fhuC [G2583_0155] and fhuD [G2583_0156]

28. Fe(III)hydroxamate reductase
   FADH2 + 2 Fe(III)hydroxamate -> FAD + 2 Fe2+ + 2 Fe(III)hydoxamate, unloaded + 2 H+  (cytosol)

29. Fe(III)hydroxamate unloaded secretion
   Fe(III)hydoxamate, unloaded [cytosol] + H+ [periplasm] -> Fe(III)hydoxamate, unloaded [periplasm] + H+ [cytosol]

30. Fe(III)hydroxamate unloaded secretion (extracellular)
   Fe(III)hydoxamate, unloaded [periplasm] + H+ [periplasm] -> Fe(III)hydoxamate, unloaded [extracellular space] + H+ [cytosol]

31. Fe(III) hydroxamate Fe-loading reaction (spontaneaous)
   Iron (Fe3+) + Fe(III)hydoxamate, unloaded -> Fe(III)hydroxamate  (extracellular space)
   Genes: none (spontaneous)

32. Fe(III)hydroxamate reductase
   2 Fe(III)hydroxamate + Reduced FMN -> 2 Fe2+ + 2 Fe(III)hydoxamate, unloaded + FMN + 2 H+  (cytosol)

33. Fe(III)hydroxamate reductase
   2 Fe(III)hydroxamate + Reduced riboflavin -> 2 Fe2+ + 2 Fe(III)hydoxamate, unloaded + 2 H+ + Riboflavin  (cytosol)

34. FMNH2-dependent monooxygenase, EC 1.14.14.5
   Reduced FMN + Isethionic acid + O2 -> FMN + Glycolaldehyde + H2O + H+ + Sulfite  (cytosol)
   Genes: ssuD [G2583_1170]

35. FMNH2-dependent monooxygenase (methanesulfonate), EC 1.14.14.34, 1.14.14.5
   Reduced FMN + Methanesulfonate + O2 -> Formaldehyde + FMN + H2O + H+ + Sulfite  (cytosol)
   Genes: ssuD [G2583_1170]

36. FMNH2-dependent monooxygenase (ethanesulfonate)
   Ethanesulfonate + Reduced FMN + O2 -> Acetaldehyde + FMN + H2O + H+ + Sulfite  (cytosol)
   Genes: ssuD [G2583_1170]

37. FMNH2-dependent monooxygenase (butanesulfonate), EC 1.14.14.5
   Butanesulfonate + Reduced FMN + O2 -> Butanal + FMN + H2O + H+ + Sulfite  (cytosol)
   Genes: ssuD [G2583_1170]

38. FMNH2-dependent monooxygenase (sulfoacetate)
   Reduced FMN + O2 + Sulfoacetate -> FMN + Glyoxylate + H2O + H+ + Sulfite  (cytosol)
   Genes: ssuD [G2583_1170]

39. Ferric 2,3-dihydroxybenzoylserine transport via ABC system (periplasm)
   ATP [cytosol] + Ferric 2,3-dihydroxybenzoylserine [periplasm] + H2O [cytosol] -> ADP [cytosol] + Ferric 2,3-dihydroxybenzoylserine [cytosol] + H+ [cytosol] + Phosphate [cytosol]
   Genes: fepB [G2583_0755] and fepC [G2583_0751] and fepD [G2583_0753] and fepG [G2583_0752]

40. Release of Fe(III) from ferric 2,3-dihydroxybenzoylserine
   Ferric 2,3-dihydroxybenzoylserine -> 2,3-dihydroxybenzoylserine + Iron (Fe3+)  (cytosol)

41. Ferrichrome transport via ABC system (periplasm), EC 3.6.3.34
   ATP [cytosol] + Ferrichrome [periplasm] + H2O [cytosol] -> ADP [cytosol] + Ferrichrome [cytosol] + H+ [cytosol] + Phosphate [cytosol]
   Genes: fhuB [G2583_0157] and fhuC [G2583_0155] and fhuD [G2583_0156]

42. Ferrichrome reductase
   FADH2 + 2 Ferrichrome -> FAD + 2 Fe2+ + 2 Ferrichrome minus Fe(III) + 2 H+  (cytosol)

43. Ferrichrome (minus Fe) secretion (to periplasm)
   Ferrichrome minus Fe(III) [cytosol] + H+ [periplasm] -> Ferrichrome minus Fe(III) [periplasm] + H+ [cytosol]

44. Ferrichrome (minus Fe) secretion (to extracellular)
   Ferrichrome minus Fe(III) [periplasm] + H+ [periplasm] -> Ferrichrome minus Fe(III) [extracellular space] + H+ [cytosol]

45. Ferrichrome Fe(III)-loading reaction (spontaneous)
   Iron (Fe3+) + Ferrichrome minus Fe(III) -> Ferrichrome  (extracellular space)
   Genes: none (spontaneous)

46. Ferrichrome reductase
   2 Ferrichrome + Reduced FMN -> 2 Fe2+ + 2 Ferrichrome minus Fe(III) + FMN + 2 H+  (cytosol)

47. Ferrichrome reductase
   2 Ferrichrome + Reduced riboflavin -> 2 Fe2+ + 2 Ferrichrome minus Fe(III) + 2 H+ + Riboflavin  (cytosol)

48. Fe-enterobactin transport via ABC system (periplasm), EC 3.6.3.34
   ATP [cytosol] + Fe-enterobactin [periplasm] + H2O [cytosol] -> ADP [cytosol] + Fe-enterobactin [cytosol] + H+ [cytosol] + Phosphate [cytosol]
   Genes: fepB [G2583_0755] and fepC [G2583_0751] and fepD [G2583_0753] and fepG [G2583_0752]

49. Enterochelin Esterase (Fe containing)
   Fe-enterobactin + 3 H2O -> 3 2,3-dihydroxybenzoylserine + Iron (Fe3+) + 3 H+  (cytosol)
   Genes: fes [G2583_0747]

50. Fe-enterobactin reduction (Fe(III)-unloading)
   FADH2 + 2 Fe-enterobactin -> 2 Enterochelin + FAD + 2 Fe2+ + 2 H+  (cytosol)

51. Enterochelin Esterase, EC 3.1.1
   Enterochelin + 3 H2O -> 3 2,3-dihydroxybenzoylserine + 3 H+  (cytosol)
   Genes: fes [G2583_0747]

52. Enterobactin hydrolase
   Enterochelin + H2O -> 2-3-dihydroxybenzoylserine trimer  (cytosol)
   Genes: fes [G2583_0747]

53. Fe-enterobactin reduction (Fe(III)-unloading)
   2 Fe-enterobactin + Reduced FMN -> 2 Enterochelin + 2 Fe2+ + FMN + 2 H+  (cytosol)

54. Fe-enterobactin reduction (Fe(III)-unloading)
   2 Fe-enterobactin + Reduced riboflavin -> 2 Enterochelin + 2 Fe2+ + 2 H+ + Riboflavin  (cytosol)

55. Enterochelin transport (secretion periplasm)
   Enterochelin [periplasm] + H+ [periplasm] -> Enterochelin [extracellular space] + H+ [cytosol]
   Genes: tolC [G2583_3761]

56. Enterobactin Fe(III) binding (spontaneous)
   Enterochelin + Iron (Fe3+) -> Fe-enterobactin  (extracellular space)
   Genes: none (spontaneous)

57. Ferroxamine transport via ABC system (periplasm)
   ATP [cytosol] + Generic ferrioxamine-Fe-III [periplasm] + H2O [cytosol] -> ADP [cytosol] + Generic ferrioxamine-Fe-III [cytosol] + H+ [cytosol] + Phosphate [cytosol]
   Genes: fhuB [G2583_0157] and fhuC [G2583_0155] and fhuD [G2583_0156]

58. Ferroxamine reductase
   FADH2 + 2 Generic ferrioxamine-Fe-III -> FAD + 2 Fe2+ + 2 Ferroxamine minus Fe(3) + 2 H+  (cytosol)
   Genes: fhuF [G2583_5169]

59. Ferroxamine (minus Fe3) secretion (to periplasm)
   Ferroxamine minus Fe(3) [cytosol] + H+ [periplasm] -> Ferroxamine minus Fe(3) [periplasm] + H+ [cytosol]

60. Ferroxamine (minus Fe3) secretion (to extracellular)
   Ferroxamine minus Fe(3) [periplasm] + H+ [periplasm] -> Ferroxamine minus Fe(3) [extracellular space] + H+ [cytosol]

61. Ferroxamine Fe3-loading reaction (spontaneous)
   Iron (Fe3+) + Ferroxamine minus Fe(3) -> Generic ferrioxamine-Fe-III  (extracellular space)
   Genes: none (spontaneous)

62. Ferroxamine reductase
   2 Generic ferrioxamine-Fe-III + Reduced FMN -> 2 Fe2+ + 2 Ferroxamine minus Fe(3) + FMN + 2 H+  (cytosol)
   Genes: fhuF [G2583_5169]

63. Ferroxamine reductase
   2 Generic ferrioxamine-Fe-III + Reduced riboflavin -> 2 Fe2+ + 2 Ferroxamine minus Fe(3) + 2 H+ + Riboflavin  (cytosol)
   Genes: fhuF [G2583_5169]

64. Hydrogen sulfide oxidation
   Hydrogen sulfide + 2 O2 -> 2 H+ + Sulfate  (cytosol)

65. Mercury (Hg+2) ABC transporter (periplasm)
   ATP [cytosol] + H2O [cytosol] + Mercury charged 2 [cytosol] -> ADP [cytosol] + H+ [cytosol] + Mercury charged 2 [periplasm] + Phosphate [cytosol]
   Genes: zntA [G2583_4172]

66. Mercury (Hg+2) transport out via proton antiport (periplasm)
   H+ [periplasm] + Mercury charged 2 [cytosol] -> H+ [cytosol] + Mercury charged 2 [periplasm]
   Genes: fieF [G2583_4719]

67. Magnesium (Mg+2) transport in/out via proton antiport (periplasm)
   2 H+ [cytosol] + Magnesium [periplasm] <-> 2 H+ [periplasm] + Magnesium [cytosol]

68. Magnesium (+2) transport in via diffusion
   Magnesium [periplasm] -> Magnesium [cytosol]
   Genes: corA [G2583_4613]

69. Magnesium (Mg+2) ABC transporter (ubtake, periplasm), EC 3.6.3.2
   ATP [cytosol] + H2O [cytosol] + Magnesium [periplasm] -> ADP [cytosol] + H+ [cytosol] + Magnesium [cytosol] + Phosphate [cytosol]
   Genes: mgtA [G2583_5072]

70. Molybdate transport via ABC system (periplasm), EC 3.6.3.29
   ATP [cytosol] + H2O [cytosol] + Molybdate [periplasm] -> ADP [cytosol] + H+ [cytosol] + Molybdate [cytosol] + Phosphate [cytosol]
   Genes: (modA [G2583_0929] and modB [G2583_0930] and modC [G2583_0931]) or (cysA [G2583_2953] and cysU [G2583_2955] and cysW [G2583_2954] and sbp [G2583_4722]) or (cysA [G2583_2953] and cysP [G2583_2956] and cysU [G2583_2955] and cysW [G2583_2954])

71. Nitrious oxide transport (diffusion)
   Nitrous oxide [periplasm] <-> Nitrous oxide [cytosol]
   Genes: none (spontaneous)

72. Sodium proton antiporter (H:NA is 1.5) (periplasm)
   3 H+ [periplasm] + 2 Sodium [cytosol] -> 3 H+ [cytosol] + 2 Sodium [periplasm]
   Genes: nhaB [G2583_1447]

73. Sodium proton antiporter (H:NA is 2) (periplasm)
   2 H+ [periplasm] + Sodium [cytosol] -> 2 H+ [cytosol] + Sodium [periplasm]
   Genes: nhaA [G2583_0017]

74. Sodium transport out via proton antiport (cytoplasm to periplasm)
   H+ [periplasm] + Sodium [cytosol] -> H+ [cytosol] + Sodium [periplasm]
   Genes: cmr [G2583_1072] or chaA [G2583_1488]

75. NO transport (diffusion)
   Nitric oxide [periplasm] <-> Nitric oxide [cytosol]
   Genes: none (spontaneous)

76. Ammonia reversible transport (periplasm)
   Ammonium [periplasm] <-> Ammonium [cytosol]
   Genes: amtB [G2583_0563] (can also be spontaneous)

77. O2 transport via diffusion (periplasm)
   O2 [periplasm] <-> O2 [cytosol]
   Genes: none (spontaneous)

78. Phosphate reversible transport via symport (periplasm)
   H+ [periplasm] + Phosphate [periplasm] <-> H+ [cytosol] + Phosphate [cytosol]
   Genes: pitB [G2583_3713]

79. Phosphate transport via ABC system (uptake, periplasm), EC 3.6.3.27
   ATP [cytosol] + H2O [cytosol] + Phosphate [periplasm] -> ADP [cytosol] + H+ [cytosol] + 2 Phosphate [cytosol]
   Genes: pstA [G2583_4516] and pstB [G2583_4515] and pstC [G2583_4517] and pstS [G2583_4518]

80. Selenate transport via proton symport (periplasm)
   2 H+ [periplasm] + Selenate [periplasm] -> 2 H+ [cytosol] + Selenate [cytosol]
   Genes: cysA [G2583_2953] and cysP [G2583_2956] and cysU [G2583_2955] and cysW [G2583_2954]

81. Sulfate transport via ABC system (periplasm), EC 3.6.3.25
   ATP [cytosol] + H2O [cytosol] + Sulfate [periplasm] -> ADP [cytosol] + H+ [cytosol] + Phosphate [cytosol] + Sulfate [cytosol]
   Genes: (cysA [G2583_2953] and cysP [G2583_2956] and cysU [G2583_2955] and cysW [G2583_2954]) or (modA [G2583_0929] and modB [G2583_0930] and modC [G2583_0931]) or (cysA [G2583_2953] and cysU [G2583_2955] and cysW [G2583_2954] and sbp [G2583_4722])

82. Selenite transport via proton symport (periplasm)
   H+ [periplasm] + Selenite [periplasm] -> H+ [cytosol] + Selenite [cytosol]
   Genes: cysA [G2583_2953] and cysP [G2583_2956] and cysU [G2583_2955] and cysW [G2583_2954]

83. Selenate glutathione reductase
   4 Reduced glutathione + 2 H+ + Selenite -> Selenodiglutathione + Oxidized glutathione + 3 H2O  (cytosol)

84. Selenate glutathione reductase II
   Selenodiglutathione + H+ + NADPH -> Glutathiolselenolate + Reduced glutathione + NADP+  (cytosol)

85. Selenate glutathione reductase III
   Glutathiolselenolate + NADPH -> Reduced glutathione + NADP+ + Selenide  (cytosol)

86. Arsenate reductase, EC 1.20.4.1
   Arsenate + 2 Reduced glutathione -> Arsenite + Oxidized glutathione + H2O  (cytosol)
   Genes: arsC [G2583_4229] and grxB [G2583_1323]

87. SO2 transport via diffusion (periplasm)
   Sulfur dioxide [periplasm] <-> Sulfur dioxide [cytosol]
   Genes: none (spontaneous)

88. Sulfate transport in via proton symport (periplasm to cytoplasm)
   H+ [periplasm] + Sulfate [periplasm] -> H+ [cytosol] + Sulfate [cytosol]
   Genes: ychM [G2583_1477]

89. Thiosulfate transport via ABC system (periplasm), EC 3.6.3.25
   ATP [cytosol] + H2O [cytosol] + Thiosulfate [periplasm] -> ADP [cytosol] + H+ [cytosol] + Phosphate [cytosol] + Thiosulfate [cytosol]
   Genes: (cysA [G2583_2953] and cysP [G2583_2956] and cysU [G2583_2955] and cysW [G2583_2954]) or (cysA [G2583_2953] and cysU [G2583_2955] and cysW [G2583_2954] and sbp [G2583_4722])

90. Tungstate transport via ABC system (periplasm), EC 3.6.3.55
   ATP [cytosol] + H2O [cytosol] + Tungstate [periplasm] -> ADP [cytosol] + H+ [cytosol] + Phosphate [cytosol] + Tungstate [cytosol]
   Genes: modA [G2583_0929] and modB [G2583_0930] and modC [G2583_0931]

91. Salmochelin S4 Fe III transport via ABC system periplasm
   ATP [cytosol] + H2O [cytosol] + Salmochelin-S4-Fe-III [periplasm] -> ADP [cytosol] + H+ [cytosol] + Phosphate [cytosol] + Salmochelin-S4-Fe-III [cytosol]
   Genes: fepB [G2583_0755] and fepC [G2583_0751] and fepD [G2583_0753] and fepG [G2583_0752]

92. Salmochelin S4 Fe III binding spontaneous
   Iron (Fe3+) + Salmochelin-S4 -> Salmochelin-S4-Fe-III  (extracellular space)
   Genes: none (spontaneous)

93. Salmochelin s2 Fe III sequestration
   Iron (Fe3+) + Salmochelin-S2 -> Salmochelin-S2-Fe-III  (extracellular space)
   Genes: none (spontaneous)

94. Salmochelin s2 Fe III transport via ABC system periplasm
   ATP [cytosol] + H2O [cytosol] + Salmochelin-S2-Fe-III [periplasm] -> ADP [cytosol] + H+ [cytosol] + Phosphate [cytosol] + Salmochelin-S2-Fe-III [cytosol]
   Genes: fepB [G2583_0755] and fepC [G2583_0751] and fepD [G2583_0753] and fepG [G2583_0752]

95. Cadmium (Cd+2) ABC transporter (periplasm), EC 3.6.3.46, 3.6.3.3
   ATP [cytosol] + Cadmium [cytosol] + H2O [cytosol] -> ADP [cytosol] + Cadmium [periplasm] + H+ [cytosol] + Phosphate [cytosol]
   Genes: zntA [G2583_4172]

96. Cadmium (+2) transport in via permease (no H+)
   Cadmium [periplasm] -> Cadmium [cytosol]
   Genes: zupT [G2583_3766]

97. Cadmium (Cd+2) transport out via proton antiport (periplasm)
   Cadmium [cytosol] + H+ [periplasm] -> Cadmium [periplasm] + H+ [cytosol]
   Genes: fieF [G2583_4719] or zitB [G2583_0918]

98. Cobalt (Co+2) ABC transporter (periplasm)
   ATP [cytosol] + Co2+ [cytosol] + H2O [cytosol] -> ADP [cytosol] + Co2+ [periplasm] + H+ [cytosol] + Phosphate [cytosol]
   Genes: zntA [G2583_4172]

99. Cobalt transport in via permease (no H+)
   Co2+ [periplasm] -> Co2+ [cytosol]
   Genes: zupT [G2583_3766] or corA [G2583_4613]

100. Cobalt (Co+2) transport out via proton antiport (periplasm)
   Co2+ [cytosol] + H+ [periplasm] -> Co2+ [periplasm] + H+ [cytosol]
   Genes: zitB [G2583_0918] or fieF [G2583_4719]

101. Potassium ABC transporter (periplasm), EC 3.6.3.10, 3.6.3.12
   ATP [cytosol] + H2O [cytosol] + Potassium [periplasm] -> ADP [cytosol] + H+ [cytosol] + Potassium [cytosol] + Phosphate [cytosol]
   Genes: (kdpA [G2583_0856] and kdpB [G2583_0855] and kdpC [G2583_0854]) or (kdpA [G2583_0856] and kdpB [G2583_0855] and kdpC [G2583_0854] and kdpF [G2583_0857])

102. Potassium transport out via proton antiport (periplasm)
   H+ [periplasm] + Potassium [cytosol] -> H+ [cytosol] + Potassium [periplasm]
   Genes: chaA [G2583_1488] or cmr [G2583_1072] or kefB [G2583_4056] or kefC [G2583_0049]

103. Potassium transport in via proton symport (periplasm)
   H+ [periplasm] + Potassium [periplasm] -> H+ [cytosol] + Potassium [cytosol]
   Genes: (sapD [G2583_1638] and trkA [G2583_4008] and trkH [G2583_4647]) or kch [G2583_1523] or kup [G2583_4543]

104. Manganese (Mn+2) transport out via proton antiport (periplasm)
   H+ [periplasm] + Manganese [cytosol] -> H+ [cytosol] + Manganese [periplasm]
   Genes: fieF [G2583_4719] or zitB [G2583_0918]

105. Manganese transport in via permease (no H+)
   Manganese [periplasm] -> Manganese [cytosol]
   Genes: zupT [G2583_3766]

106. Nickle (Ni+2) transport out via proton antiport (periplasm)
   H+ [periplasm] + Nickel [cytosol] -> H+ [cytosol] + Nickel [periplasm]
   Genes: fieF [G2583_4719] or zitB [G2583_0918]

107. Nickel (+2) transport in via permease (no H+)
   Nickel [periplasm] -> Nickel [cytosol]
   Genes: corA [G2583_4613]

108. Nickle (Ni+2) ABC transporter (periplasm), EC 3.6.3.24
   ATP [cytosol] + H2O [cytosol] + Nickel [cytosol] -> ADP [cytosol] + H+ [cytosol] + Nickel [periplasm] + Phosphate [cytosol]
   Genes: zntA [G2583_4172]

109. Nickel transport via ABC system (uptake, periplasm), EC 3.6.3.24
   ATP [cytosol] + H2O [cytosol] + Nickel [periplasm] -> ADP [cytosol] + H+ [cytosol] + Nickel [cytosol] + Phosphate [cytosol]
   Genes: (nikA [G2583_4197] and nikB [G2583_4198] and nikC [G2583_4199] and nikD [G2583_4200] and nikE [G2583_4201]) or mgtA [G2583_5072]

110. Nitrite transport in via proton symport, reversible (periplasm)
   H+ [periplasm] + Nitrite [periplasm] <-> H+ [cytosol] + Nitrite [cytosol]
   Genes: nirC [G2583_4073] or narK [G2583_1496]

111. Nitrate transport in via nitrite antiport (periplasm)
   Nitrite [cytosol] + Nitrate [periplasm] -> Nitrite [periplasm] + Nitrate [cytosol]
   Genes: narK [G2583_1496]

112. Zinc (Zn+2) ABC transporter, efflux (periplasm), EC 3.6.3.5
   ATP [cytosol] + H2O [cytosol] + Zinc [cytosol] -> ADP [cytosol] + H+ [cytosol] + Phosphate [cytosol] + Zinc [periplasm]
   Genes: zntA [G2583_4172]

113. Zinc transport in via permease (no H+)
   Zinc [periplasm] -> Zinc [cytosol]
   Genes: zupT [G2583_3766]

114. Zinc (Zn+2) transport out via proton antiport (periplasm)
   H+ [periplasm] + Zinc [cytosol] -> H+ [cytosol] + Zinc [periplasm]
   Genes: fieF [G2583_4719] or zitB [G2583_0918]

115. Zinc (Zn+2) transport via ABC system (periplasm), EC 3.6.3.5
   ATP [cytosol] + H2O [cytosol] + Zinc [periplasm] -> ADP [cytosol] + H+ [cytosol] + Phosphate [cytosol] + Zinc [cytosol]
   Genes: znuA [G2583_2309] and znuB [G2583_2311] and znuC [G2583_2310]

Subsystem: Inorganic Ion Transport and Metabolism